Rifampin (part 1 of 3)
Homo sapiens, Comparative Toxicogenomics Database, MeSH D012293

Rifampin results in increased expression of mRNA:
- ACTR10, ATRX, CNTLN, CYB5R5, DIO1, ETNPPL, F13B, ZBED8L, FOXP1, GLIS2, GSTA7P, GTF2IRD2, HLA-DMA, HMGN5, HRH1, IL37, LTK, MAPRE3, MINPP1, MIR143, MIR145, MIR15B, MIR200A, MIR202, MIR204, MIR20B, MIR21, MIR215, MIR22, MIR26B, MIR31, MIR328, MIR340, MIR374B, MIR539, MIR576, MIR590, MIR95, MIRLET7E, MYH6, NAP1L5, NKAPP1, NOS2, NRL, PCLAF, PEG3, PKLR, PRAME-AS, PSIP1, PSMC3IP, SEPTIN8, SERPINB9, SLC16A12, SPTB, STK39, TFEC, THSD4, TLR1, TMEM145, TMEM88, TSKU, ZNF441 (PMID 24552687)
- ABCA2, ABCB4, ABCB6, ABCC10, ABCC11, ABCC6, ABCF1, ABCG8, SLC23A2, SLC25A22, SLC27A2, SLC27A5, SLC29A1, SLC29A4, SLC2A12, SLC46A3, SLC47A1, SLC51A, SLC51B, SLC5A11, SLC5A12, SLC6A12, SLC6A20, SLC6A9, SLC9A8, SLCO2B1, SLCO4C1 (PMID 27199754)
- ABCG1, ADH1C, CYP1A1, CYP2B6, CYP2C8, CYP3A5 (PMID 12040753)
- ATF4, DDIT3, EIF2AK3, HSPA5 (PMID 27470132)
- AHR, GSTP1, NR1I3 (PMID 22733800)
- CYP2A13, EPHX1, HMOX1 (PMID 22258563)
- ABCA1, CYP27A1 (PMID 17088262)
- ABCC5, CYP2D6 (PMID 19041851)
- AKR1B10, FASN (PMID 29356861)
- ATF6, ERN1 (PMID 32535746)
- CYP2A6, CYP2C19 (PMID 15629111)
- CYP3A7, NR3C1 (PMID 12673034)
- NR0B2, SLCO1B1 (PMID 15670600)
- ABCB1 (PMID 11744607)
- ABCC1 (PMID 17191263)
- ABCC2 (PMID 11836020)
- ABCC3 (PMID 14570758)
- ABCG2 (PMID 16837569)
- ALAS1 (PMID 24259679)
- CES2 (PMID 17003103)
- CYP1A2 (PMID 15977188)
- CYP24A1 (PMID 15630458)
- CYP2C9 (PMID 14600250)
- CYP2E1 (PMID 18071298)
- CYP3A4 (PMID 10219967)
- FGF19 (PMID 17696253)
- GSTA1 (PMID 16608920)
- MATN2 (PMID 27177772)
- NR1I2 (PMID 22093699)
- PCK1 (PMID 34689256)
- PON1 (PMID 26434531)
- SGK2 (PMID 24204015)
- SLC13A5 (PMID 25628225)
- TMPRSS2 (PMID 32808185)
- UGDH (PMID 16292757)
- UGT1A1 (PMID 15104253)
- UGT1A3 (PMID 25313206)
- UGT1A6 (PMID 18094037)
- UGT1A9 (PMID 25070100)
- UGT2B7 (PMID 39909212)

Rifampin results in decreased expression of mRNA:
- ABI3, ADORA2A, AGAP2, ANKRD65, ANKS1B, AQP4, ARSJ, ATM, BRDTP1, C4orf51, C9orf153, CA1, CIZ1, CLK2, CRHR1, CSNK1G1, DCAF5, DCLRE1B, DLX4, DRC11, ELK1, EPHA1-AS1, FAM230C, FAM66D, FUT1, GCOM1, GNAL, GRIA1, IL12RB2, INO80D, INTS6, ITGBL1, KIRREL3, KLHL23, LIMS3, LINC02898, MED1, MIR148B, MIR149, MIR192, MIR197, MIR212, MIR296, MIR29A, MIR34A, MIR362, MIR532, MIR618, MIR628, MIR652, MIR874, MYH16, NAF1, NFYA, OBSL1, OR4A47, PAX7, PDAP1, PDE4D, PILRA, PKD2L1, PLAAT2, PLAT, PRUNE1, RGPD6, RIC8B, RNA5-8SN4, RNF6, RRAGB, RSPO3, SEMA3F-AS1, SFXN1, SIK2, SLC25A40, SNORA71C, SORBS1, SUN1, TBATA, TMEM120B, TRIM51, UHRF2, USP17L2, VWA1, ZCCHC13, ZNF436, ZNF451, ZNF462, ZNF534, ZNF546, ZNF782 (PMID 24552687)
- ABCA8, SLC15A1, SLC16A12, SLC17A1, SLC1A2, SLC20A2, SLC22A9, SLC23A3, SLC25A34, SLC26A2, SLC26A4, SLC27A3, SLC2A2, SLC30A10, SLC38A2, SLC3A1, SLCO1B3 (PMID 27199754)
- ANGPTL3, APOB, APOC3, MTTP, P4HB (PMID 32535746)
- ABCB11, POU2F1, SLC10A1, SLC22A7 (PMID 16837569)
- CYP2A13, CYP2C18, CYP2E1, CYP2F1 (PMID 22258563)
- ABCA1, SCARB1 (PMID 15883047)
- G6PC1, NR0B2 (PMID 34689256)
- ACE2 (PMID 32808185)
- CYP2J2 (PMID 33263786)
- CYP7A1 (PMID 15629111)
- FASLG (PMID 11958592)
- SLC22A1 (PMID 26920453)
- SLCO2B1 (PMID 38423481)

Rifampin results in increased expression of protein:
- AHR, CYP1A1, CYP2E1, GSTP1, NR1I3 (PMID 22733800)
- ATF4, DDIT3, EIF2AK3, GPT, HSPA5 (PMID 27470132)
- BCL2, BCL2L1, CFLAR (PMID 11958592)
- CES1, CES2, CYP3A4 (PMID 10640517)
- ABCA1, ABCG1 (PMID 17088262)
- HMOX1, NFE2L2 (PMID 31678598)
- ABCB1 (PMID 16819505)
- ABCC2 (PMID 11836020)
- ABCG2 (PMID 38423481)
- ATP6V0A1 (PMID 31648047)
- CYP1A2 (PMID 15977188)
- CYP2A6 (PMID 14709624)
- CYP2B6 (PMID 12571232)
- CYP2C19 (PMID 12584154)
- CYP2C8 (PMID 15771232)
- CYP2C9 (PMID 17590308)
- NR1I2 (PMID 22687401)
- SLC13A5 (PMID 25628225)
- SQSTM1 (PMID 29908302)
- UGT1A9 (PMID 25070100)
- XIAP (PMID 12645856)

Rifampin results in decreased expression of protein:
- ABCA1, SCARB1 (PMID 15883047)
- BAX, FASLG (PMID 11958592)
- GCK, SLC2A2 (PMID 26616219)
- IL6, TNF (PMID 21357946)
- CYP2C18 (PMID 31629065)
- SLC22A1 (PMID 26920453)
- SLCO2B1 (PMID 38423481)

Rifampin results in increased activity of protein:
- CYP3A4, NR1I2 (PMID 12065438)
- ABCC3 (PMID 14570758)
- CYP1A1 (PMID 22733800)
- CYP24A1 (PMID 15630458)
- CYP2B6 (PMID 14977870)
- CYP2C19 (PMID 22126990)
- CYP2C8 (PMID 15771232)
- CYP2C9 (PMID 14722322)
- CYP2D6 (PMID 33844597)
- CYP2E1 (PMID 18071298)

Rifampin affects the expression of mRNA:
- HLA-DQB1, HLA-DRB6, HLA-G, MR1 (PMID 25811541)
- FASN (PMID 34689256)
- G6PC1 (PMID 24204015)
- UGT1A1 (PMID 15849716)

Rifampin results in decreased activity of protein:
- ABCB11 (PMID 20829430)
- SLC22A11 (PMID 38761188)
- SLCO1B1 (PMID 23564645)
- SLCO1B3 (PMID 31830554)

Rifampin results in increased secretion of protein:
- GZMB, IFNG, IL13 (PMID 27933861)

Rifampin affects the activity of protein:
- ABCB1, CYP3A4 (PMID 15964336)

Rifampin results in increased expression of:
- ABCC2 (PMID 16952291)
- CYP3A4 (PMID 15554232)

Rifampin results in decreased secretion of protein:
- APOC3 (PMID 32535746)
- MMP3 (PMID 24890593)

Rifampin affects the secretion of protein:
- APOB (PMID 32535746)

Rifampin results in increased expression of mRNA alternative form:
- CYP3A4 (PMID 21998292)

Rifampin results in decreased metabolism of protein:
- MAP1LC3B (PMID 29908302)

Rifampin results in increased lipidation of protein:
- MAP1LC3B (PMID 31648047)

Rifampin results in increased phosphorylation of protein:
- MAPKAPK2 (PMID 21127053)

Rifampin affects the localization of protein:
- NR1I2 (PMID 26883953)

Rifampin binds to protein:
- NR1I2 (PMID 15705662)

Rifampin results in decreased acetylation of protein:
- NR1I2 (PMID 26883953)

Interactions in context:
- AADAC mRNA affects the reaction [Rifampin results in increased expression of CYP3A4 mRNA] (PMID 21856291)
- AADAC protein results in decreased acetylation of Rifampin (PMID 21856291)
- AADAC protein results in increased hydrolysis of Rifampin (PMID 22207054)
- bis(4-nitrophenyl)phosphate inhibits the reaction [AADAC protein results in decreased acetylation of Rifampin] (PMID 21856291)
- Isoflurophate inhibits the reaction [AADAC protein results in decreased acetylation of Rifampin] (PMID 21856291)
- Phenylmethylsulfonyl Fluoride inhibits the reaction [AADAC protein results in decreased acetylation of Rifampin] (PMID 21856291)
- Physostigmine inhibits the reaction [AADAC protein results in decreased acetylation of Rifampin] (PMID 21856291)
- Sodium Fluoride inhibits the reaction [AADAC protein results in decreased acetylation of Rifampin] (PMID 21856291)
- Camptothecin inhibits the reaction [Rifampin results in increased expression of ABCB1 mRNA] (PMID 29356861)
- Ketoconazole inhibits the reaction [NR1I2 protein promotes the reaction [Rifampin results in increased expression of ABCB1 mRNA]] (PMID 23707768)
- Ketoconazole inhibits the reaction [NR1I2 protein promotes the reaction [Rifampin results in increased expression of ABCB1 protein]] (PMID 23707768)
- Ketoconazole inhibits the reaction [Rifampin results in increased expression of ABCB1 mRNA] (PMID 16819505, 25542144)
- Ketoconazole inhibits the reaction [Rifampin results in increased expression of ABCB1 protein] (PMID 16819505, 20624464)
- mulberroside A inhibits the reaction [[NR1I2 protein results in increased susceptibility to Rifampin] which results in increased expression of ABCB1 mRNA] (PMID 27918128)
- mulberroside A inhibits the reaction [[NR1I2 protein results in increased susceptibility to Rifampin] which results in increased expression of ABCB1 protein] (PMID 27918128)
- NR1I2 protein promotes the reaction [Rifampin results in increased expression of ABCB1 mRNA] (PMID 23707768, 33002526)
- NR1I2 protein promotes the reaction [Rifampin results in increased expression of ABCB1 protein] (PMID 23707768)
- [NR1I2 protein results in increased susceptibility to Rifampin] which results in increased expression of ABCB1 mRNA (PMID 27918128)
- [NR1I2 protein results in increased susceptibility to Rifampin] which results in increased expression of ABCB1 protein (PMID 27918128)
- pimecrolimus inhibits the reaction [Rifampin results in increased expression of ABCB1 mRNA] (PMID 29356861)
- Resveratrol inhibits the reaction [Rifampin results in increased expression of ABCB1 protein] (PMID 26394120)
- [Rifampin binds to and results in increased activity of NR1I2 protein] promotes the reaction [ABCB1 protein results in decreased uptake of Doxorubicin] (PMID 20041327)
- Rifampin promotes the reaction [ABCB1 protein results in increased transport of Digoxin] (PMID 17365992)
- Rifampin promotes the reaction [NR1I2 protein binds to ABCB1 promoter] (PMID 33002526)
- [Rifampin results in increased activity of NR1I2 protein] which results in increased expression of ABCB1 protein (PMID 20624464)
- [Isoniazid co-treated with Rifampin co-treated with Pyrazinamide co-treated with Ethambutol] affects the expression of ABCB11 protein (PMID 35835356)
- Rifampin inhibits the reaction [ABCB11 protein results in increased transport of Taurocholic Acid] (PMID 24014644)
- ABCC2 protein affects the export of Rifampin (PMID 15652233)
- [Rifampin co-treated with ABCC2 gene mutant form] results in increased expression of ABCC3 protein (PMID 16952291)
- Rifampin inhibits the reaction [Decitabine results in increased expression of ABCC3 mRNA] (PMID 23137910)
- [Rifampin results in increased activity of NR1I2 protein] which results in increased expression of ABCC3 mRNA (PMID 14570758)
- Rifampin promotes the reaction [Dextran Sulfate results in decreased expression of ABCG2 mRNA] (PMID 38423481)
- Rifampin promotes the reaction [Lipopolysaccharides results in decreased expression of ABCG2 mRNA] (PMID 38423481)
- NR1I2 protein inhibits the reaction [[Rifampin co-treated with Benzo(a)pyrene] results in increased expression of AHR mRNA] (PMID 28428138)
- [Rifampin co-treated with Benzo(a)pyrene] results in increased expression of AHR mRNA (PMID 28428138)
- [Rifampin co-treated with Monocrotophos] results in decreased expression of AHR mRNA (PMID 22733800)
- [Rifampin co-treated with Monocrotophos] results in increased expression of AHR protein (PMID 22733800)
- pazopanib inhibits the reaction [Rifampin results in increased expression of AKR1B10 mRNA] (PMID 29356861)
- pimecrolimus inhibits the reaction [Rifampin results in increased expression of AKR1B10 mRNA] (PMID 29356861)
- [Rifampin co-treated with NR1I2 protein] results in increased expression of ANGPTL4 mRNA (PMID 21127053)
- ursodoxicoltaurine inhibits the reaction [Rifampin results in decreased expression of APOB mRNA] (PMID 32535746)
- [Rifampin co-treated with NR1I2 protein] results in increased expression of AQP3 mRNA (PMID 21127053)
- 4-phenylbutyric acid inhibits the reaction [Rifampin results in increased expression of ATF4 mRNA] (PMID 27470132)
- 4-phenylbutyric acid inhibits the reaction [Rifampin results in increased expression of ATF4 protein] (PMID 27470132)
- Rifampin inhibits the reaction [Rotenone results in decreased expression of ATP6V0A1 mRNA] (PMID 31648047)
- [Rotenone co-treated with Rifampin] results in increased expression of ATP6V0A1 protein (PMID 31648047)
- Rotenone inhibits the reaction [Rifampin results in increased expression of ATP6V0A1 protein] (PMID 31648047)
- ATP6V0D1 protein affects the reaction [Rifampin inhibits the reaction [Rotenone results in increased lipidation of MAP1LC3B protein]] (PMID 31648047)
- [Rifampin inhibits the reaction [CYP2C8 protein results in increased susceptibility to Amodiaquine]] which results in increased expression of BAX protein (PMID 31629065)
- [Rifampin inhibits the reaction [CYP2C8 protein results in increased susceptibility to Amodiaquine]] which results in decreased expression of BCL2 protein (PMID 31629065)
- [Rifampin co-treated with NR1I2 protein] results in increased expression of BHLHE40 mRNA (PMID 21127053)
- [Rifampin co-treated with NR1I2 protein] results in increased expression of BMP4 mRNA (PMID 21127053)
- Mifepristone inhibits the reaction [Rifampin inhibits the reaction [FAS protein results in increased activity of CASP3 protein]] (PMID 12645856)
- Rifampin inhibits the reaction [[Acetaminophen co-treated with [ferric nitrate results in increased abundance of Iron]] results in increased cleavage of CASP3 protein] (PMID 31678598)
- Rifampin inhibits the reaction [Doxorubicin results in increased cleavage of CASP3 protein] (PMID 26775663)
- Rifampin inhibits the reaction [FAS protein results in increased activity of CASP3 protein] (PMID 11958592, 12645856)
- Rifampin inhibits the reaction [Staurosporine results in increased cleavage of CASP3 protein] (PMID 26775663)
- Rifampin promotes the reaction [Galactosamine results in increased activity of CASP3 protein] (PMID 17936189)
- Mifepristone inhibits the reaction [Rifampin inhibits the reaction [FAS protein results in increased activity of CASP8 protein]] (PMID 12645856)
- Rifampin inhibits the reaction [FAS protein results in increased activity of CASP8 protein] (PMID 11958592, 12645856)
- [Rifampin co-treated with NR1I2 protein] results in increased expression of CCN1 mRNA (PMID 21127053)
- [Rifampin co-treated with NR1I2 protein] results in increased expression of CCR6 mRNA (PMID 21127053)
- [Rifampin co-treated with NR1I2 protein] results in increased expression of CCR7 mRNA (PMID 21127053)
- [Rifampin co-treated with NR1I2 protein] results in increased expression of CDKN2B mRNA (PMID 21127053)
- Dichlororibofuranosylbenzimidazole inhibits the reaction [Rifampin results in increased expression of CES2 mRNA] (PMID 17003103)
- NR1I2 protein promotes the reaction [Rifampin results in increased expression of CES2 mRNA] (PMID 17003103)
- Mifepristone inhibits the reaction [Rifampin inhibits the reaction [FAS protein results in increased expression of CFLAR protein modified form]] (PMID 12645856)
- Rifampin inhibits the reaction [FAS protein results in increased expression of CFLAR protein modified form] (PMID 12645856)
- [Floxacillin co-treated with Gentamicins co-treated with Rifampin] results in increased expression of CRP protein (PMID 16943303)
- [Methylcholanthrene co-treated with Rifampin co-treated with Phenobarbital] results in increased expression of CYP1A1 mRNA (PMID 24999631)
- [Rifampin co-treated with Monocrotophos] results in increased activity of CYP1A1 protein (PMID 22733800)
- [Rifampin co-treated with Monocrotophos] results in increased expression of CYP1A1 mRNA (PMID 22733800)
- [Rifampin co-treated with Monocrotophos] results in increased expression of CYP1A1 protein (PMID 22733800)
- Rifampin inhibits the reaction [Tetrachlorodibenzodioxin results in increased activity of CYP1A1 protein] (PMID 18493746)
- [Tetrachlorodibenzodioxin co-treated with Rifampin] results in increased expression of CYP1A1 mRNA (PMID 29162470)
- Rifampin inhibits the reaction [Tetrachlorodibenzodioxin results in increased activity of CYP1A2 protein] (PMID 18493746)
- [Tetrachlorodibenzodioxin co-treated with Rifampin] results in increased expression of CYP1A2 mRNA (PMID 29162470)
- [Tetrachlorodibenzodioxin co-treated with Rifampin] results in increased expression of CYP1B1 mRNA (PMID 29162470)
- NR1I2 protein promotes the reaction [Rifampin results in increased expression of CYP24A1 mRNA] (PMID 21127053)
- Rifampin promotes the reaction [NR1I2 protein binds to CYP24A1 promoter] (PMID 15630458)
- [Rifampin co-treated with NR1I2 protein] results in increased expression of CYP26A1 mRNA (PMID 21127053)
- Rifampin promotes the reaction [[NR1I2 protein binds to NCOA1 protein] which binds to CYP27A1 gene] (PMID 17088262)
- Rifampin promotes the reaction [NR1I2 protein binds to CYP2A6 promoter] (PMID 16857725)
- Rifampin promotes the reaction [PPARGC1A protein binds to CYP2A6 promoter] (PMID 16857725)
- [Tetrachlorodibenzodioxin co-treated with Rifampin] results in increased expression of CYP2A6 mRNA (PMID 29162470)
- Camptothecin inhibits the reaction [Rifampin results in increased expression of CYP2B6 mRNA] (PMID 29356861)
- Dexamethasone promotes the reaction [NR3C1 protein affects the reaction [NR1I2 protein promotes the reaction [Rifampin results in increased expression of CYP2B6 mRNA]]] (PMID 12695351)
- Dexamethasone promotes the reaction [Rifampin results in increased expression of CYP2B6 mRNA] (PMID 12695351)
- GW 3965 inhibits the reaction [Rifampin results in increased expression of CYP2B6 mRNA] (PMID 23732298)
- Ketoconazole inhibits the reaction [Rifampin results in increased expression of CYP2B6 mRNA] (PMID 16608920, 17438109)
- NR1I2 mRNA promotes the reaction [Rifampin results in increased expression of CYP2B6 mRNA] (PMID 25313206, 28289823)
- NR1I2 protein affects the reaction [Rifampin results in increased expression of and results in increased activity of CYP2B6 protein] (PMID 12695351)
- NR1I2 protein promotes the reaction [Rifampin results in increased expression of CYP2B6 mRNA] (PMID 12695351)
- [Rifampin co-treated with Monocrotophos] results in increased activity of CYP2B6 protein (PMID 22733800)
- [Rifampin co-treated with Monocrotophos] results in increased expression of CYP2B6 mRNA (PMID 22733800)
- [Rifampin co-treated with Monocrotophos] results in increased expression of CYP2B6 protein (PMID 22733800)
- [Rifampin co-treated with NR1I2 protein] results in increased expression of CYP2B6 mRNA (PMID 20361990)
- [Rifampin results in increased activity of NR1I2 protein] which results in increased expression of CYP2B6 mRNA (PMID 17041008)
- Rifampin results in increased expression of and results in increased activity of CYP2B6 protein (PMID 12695351, 14709624, 15802389)
- Rifampin results in increased expression of and results in increased activity of CYP2C19 protein (PMID 14709624)
- Camptothecin inhibits the reaction [Rifampin results in increased expression of CYP2C8 mRNA] (PMID 29356861)
- pimecrolimus inhibits the reaction [Rifampin results in increased expression of CYP2C8 mRNA] (PMID 29356861)
- [Rifampin binds to NR1I2 protein] which binds to CYP2C8 promoter (PMID 15933212)
- Rifampin inhibits the reaction [CYP2C8 protein results in increased susceptibility to Amodiaquine] (PMID 31629065)
- [Rifampin inhibits the reaction [CYP2C8 protein results in increased susceptibility to Amodiaquine]] which results in decreased expression of MCL1 protein (PMID 31629065)
- CYP2C9 alternative form affects the susceptibility to Rifampin (PMID 36789833)
- Ketoconazole inhibits the reaction [Rifampin results in increased expression of CYP2C9 mRNA] (PMID 16608920)
- NCOA6 promotes the reaction [Rifampin promotes the reaction [[HNF4A co-treated with NR1I2] results in increased expression of CYP2C9 mRNA]] (PMID 21292004)
- NR1I2 protein affects the reaction [Rifampin results in increased expression of CYP2C9 mRNA] (PMID 14600250)
- Rifampin promotes the reaction [[HNF4A co-treated with NCOA6] results in increased expression of CYP2C9 mRNA] (PMID 21292004)
- Rifampin promotes the reaction [[HNF4A co-treated with NR1I2] results in increased expression of CYP2C9 mRNA] (PMID 21292004)
- Rifampin promotes the reaction [NR1I2 protein results in increased expression of CYP2C9 mRNA] (PMID 21292004)
- Rifampin results in increased activity of and results in increased expression of CYP2C9 protein (PMID 19202563)
- Rifampin results in increased expression of and results in increased activity of CYP2C9 protein (PMID 14709624, 15802389)
- [Rifampin co-treated with Monocrotophos] results in increased activity of CYP2E1 protein (PMID 22733800)
- [Rifampin co-treated with Monocrotophos] results in increased expression of CYP2E1 mRNA (PMID 22733800)
- [Rifampin co-treated with Monocrotophos] results in increased expression of CYP2E1 protein (PMID 22733800)
- [Rifampin co-treated with NR1I2 protein] results in increased expression of CYP2S1 mRNA (PMID 21127053)
- allyl isothiocyanate inhibits the reaction [[HNF4A protein co-treated with Rifampin] results in increased expression of CYP3A4 mRNA] (PMID 25069801)
- allyl isothiocyanate inhibits the reaction [NR1I2 protein promotes the reaction [[HNF4A protein co-treated with Rifampin] results in increased expression of CYP3A4 mRNA]] (PMID 25069801)
- allyl isothiocyanate inhibits the reaction [NR1I2 protein promotes the reaction [[PPARGC1A protein co-treated with Rifampin] results in increased expression of CYP3A4 mRNA]] (PMID 25069801)
- allyl isothiocyanate inhibits the reaction [NR1I2 protein promotes the reaction [Rifampin results in increased expression of CYP3A4 mRNA]] (PMID 25069801)
- allyl isothiocyanate inhibits the reaction [NR1I2 protein promotes the reaction [[RXRA protein co-treated with Rifampin] results in increased expression of CYP3A4 mRNA]] (PMID 25069801)
- allyl isothiocyanate inhibits the reaction [NR1I2 protein promotes the reaction [[SRC protein co-treated with Rifampin] results in increased expression of CYP3A4 mRNA]] (PMID 25069801)
- allyl isothiocyanate inhibits the reaction [[PPARGC1A protein co-treated with Rifampin] results in increased expression of CYP3A4 mRNA] (PMID 25069801)
- allyl isothiocyanate inhibits the reaction [Rifampin results in increased activity of CYP3A4 protein] (PMID 25069801)
- allyl isothiocyanate inhibits the reaction [Rifampin results in increased expression of CYP3A4 mRNA] (PMID 25069801)
- allyl isothiocyanate inhibits the reaction [Rifampin results in increased expression of CYP3A4 protein] (PMID 25069801)
- allyl isothiocyanate inhibits the reaction [[RXRA protein co-treated with Rifampin] results in increased expression of CYP3A4 mRNA] (PMID 25069801)
- allyl isothiocyanate inhibits the reaction [[SRC protein co-treated with Rifampin] results in increased expression of CYP3A4 mRNA] (PMID 25069801)
- Arsenic Trioxide inhibits the reaction [Rifampin results in increased expression of CYP3A4 protein] (PMID 16184197)
- Calcitriol promotes the reaction [Rifampin results in increased activity of CYP3A4 protein] (PMID 21742782)
- Calcitriol promotes the reaction [Rifampin results in increased expression of CYP3A4 mRNA] (PMID 21742782)
- Camptothecin inhibits the reaction [Rifampin results in increased expression of CYP3A4 mRNA] (PMID 29356861)
- CYP3A4 protein inhibits the reaction [Rifampin results in decreased chemical synthesis of 1-hydroxymethylmidazolam] (PMID 12695342)
- CYP3A4 protein inhibits the reaction [Rifampin results in decreased chemical synthesis of 4-hydroxymidazolam] (PMID 12695342)
- CYP3A4 protein inhibits the reaction [Rifampin results in decreased hydroxylation of Midazolam] (PMID 12695342)
- CYP3A4 protein results in decreased susceptibility to Rifampin (PMID 12695342)
- Dexamethasone promotes the reaction [Rifampin results in increased activity of CYP3A4 protein] (PMID 18332045)
- Dichlororibofuranosylbenzimidazole inhibits the reaction [Rifampin results in increased expression of CYP3A4 mRNA] (PMID 17003103)
- Dimethyl Sulfoxide promotes the reaction [Rifampin results in increased expression of CYP3A4 mRNA] (PMID 31877331)
- [Dimethyl Sulfoxide results in increased susceptibility to Rifampin] which results in increased expression of CYP3A4 mRNA (PMID 31877331)
- Econazole promotes the reaction [Rifampin results in increased expression of CYP3A4 mRNA] (PMID 17998298)
- Galactosamine inhibits the reaction [Rifampin results in increased expression of CYP3A4 mRNA] (PMID 17936189)
- GW 3965 inhibits the reaction [Rifampin results in increased expression of CYP3A4 mRNA] (PMID 23732298)
- [HNF4A protein co-treated with Rifampin] results in increased expression of CYP3A4 mRNA (PMID 25069801)
- Ketoconazole inhibits the reaction [NR1I2 protein promotes the reaction [Rifampin results in increased expression of CYP3A4 mRNA]] (PMID 23707768)
- Ketoconazole inhibits the reaction [NR1I2 protein promotes the reaction [Rifampin results in increased expression of CYP3A4 protein]] (PMID 23707768)
- Ketoconazole inhibits the reaction [Rifampin promotes the reaction [NR1I2 protein results in increased expression of CYP3A4 mRNA]] (PMID 21402137)
- Ketoconazole inhibits the reaction [Rifampin results in increased activity of CYP3A4 protein] (PMID 16146350)
- Ketoconazole inhibits the reaction [Rifampin results in increased expression of CYP3A4 mRNA] (PMID 16608920, 16819505, 17438109)
- Ketoconazole inhibits the reaction [Rifampin results in increased expression of CYP3A4 protein] (PMID 16819505)
- lorlatinib inhibits the reaction [Rifampin results in increased activity of CYP3A4 protein] (PMID 34021354)
- Metformin inhibits the reaction [Rifampin results in increased expression of CYP3A4 mRNA] (PMID 21920351)
- Metformin inhibits the reaction [Rifampin results in increased expression of CYP3A4 protein] (PMID 21920351)
- [Methylcholanthrene co-treated with Rifampin co-treated with Phenobarbital] results in increased expression of CYP3A4 mRNA (PMID 24999631)
- N-Methyl-3,4-methylenedioxyamphetamine inhibits the reaction [Rifampin promotes the reaction [NR1I2 protein results in increased expression of CYP3A4 mRNA]] (PMID 21402137)
- NR1H3 mutant form inhibits the reaction [Rifampin results in increased expression of CYP3A4 mRNA] (PMID 23732298)
- NR1I2 gene promotes the reaction [Rifampin results in increased expression of CYP3A4 protein] (PMID 18799805)
- NR1I2 mRNA promotes the reaction [Rifampin results in increased expression of CYP3A4 mRNA] (PMID 25313206, 28289823)
- NR1I2 protein affects the reaction [Rifampin results in increased expression of CYP3A4 mRNA] (PMID 12695340, 21742782, 22314385)
- NR1I2 protein affects the reaction [Rifampin results in increased expression of CYP3A4 protein] (PMID 27180241)
- [NR1I2 protein binds to NCOR2 protein] inhibits the reaction [Rifampin results in increased expression of CYP3A4 mRNA] (PMID 12072427)
- [NR1I2 protein co-treated with Rifampin] results in decreased expression of CYP3A4 mRNA (PMID 21764778)
- NR1I2 protein inhibits the reaction [Thapsigargin inhibits the reaction [Rifampin results in increased expression of CYP3A4 mRNA]] (PMID 25616597)
- NR1I2 protein promotes the reaction [[HNF4A protein co-treated with Rifampin] results in increased expression of CYP3A4 mRNA] (PMID 25069801)
- NR1I2 protein promotes the reaction [[PPARGC1A protein co-treated with Rifampin] results in increased expression of CYP3A4 mRNA] (PMID 25069801)
- NR1I2 protein promotes the reaction [Rifampin results in increased expression of CYP3A4 mRNA] (PMID 17003103, 21127053, 23707768)
- NR1I2 protein promotes the reaction [Rifampin results in increased expression of CYP3A4 protein] (PMID 23707768)
- NR1I2 protein promotes the reaction [[RXRA protein co-treated with Rifampin] results in increased expression of CYP3A4 mRNA] (PMID 25069801)
